# Daprodustat (JAN/USAN/INN)
KEGG drug D10874
Also called: Duvroq (TN); Jesduvroq (TN)

Properties:
Formula: C19H27N3O6
Exact mass: 393.1900
Mol weight: 393.43

Efficacy:
Anti-anemic, Prolyl hydroxylase inhibitor

Diseases:
Anemia due to chronic kidney disease

Targets:
EGLN (HPH)

Pathways of the targets:
HIF-1 signaling pathway (hsa04066)

Classification:
Anatomical Therapeutic Chemical (ATC) classification > B BLOOD AND BLOOD FORMING ORGANS > B03 ANTIANEMIC PREPARATIONS > B03X OTHER ANTIANEMIC PREPARATIONS > B03XA Other antianemic preparations > B03XA07 Daprodustat
USP drug classification > Blood Products and Modifiers > Erythropoiesis Promoters > Hypoxia-Inducible Factor Prolyl Hydroxylase Inhibitors > Daprodustat
Therapeutic category of drugs in Japan > 3  Agents affecting metabolism > 39  Other agents affecting metabolism > 399  Miscellaneous > 3999  Others
Target-based classification of drugs > Enzymes > Oxidoreductases (EC1) > HIF hydroxylase > EGLN (HPH)
New drug approvals in the USA [br08319.html] > New molecular entities and new therapeutic biological products
New drug approvals in Japan [br08318.html] > Drugs with new active ingredients
New drug approvals in the USA, Europe and Japan [br08328.html] > Approval dates by FDA, EMA and PMDA

Comment:
Treatment of anemia, diabetic wounds, and reduction of ischemic complications
Therapeutic category: 3999
ATC code: B03XA07
Product: D10874<JP/US>

Cross-references:
CAS: 960539-70-2
PubChem: 319902674
